MNXR97257: Stearoyl-CoA desaturase (delta-6 desaturase)

Reaction: A-lineloyl-ACP (n-C18 3ACP) (MNXM147025) + 2 a reduced ferredoxin [iron-sulfur] cluster (MNXM169) + O2 (MNXM735438) = OctadecatetraenoilACP (MNXM147530) + 2 an oxidized ferredoxin [iron-sulfur] cluster (MNXM178) + 2 H2O (WATER)
Not balanced or not checked.
Compounds:
- A-lineloyl-ACP (n-C18 3ACP) (MNXM147025; biggM:octe_9_12_15_ACP)
- a reduced ferredoxin [iron-sulfur] cluster (MNXM169; metacycM:Reduced-ferredoxins), Fe2S2*8, charge 1, SMILES [*][*][Fe+2]1([*][*])[S-2][Fe+3]([*][*])([*][*])[S-2]1
- O2 (MNXM735438; chebi:15379), O2, charge 0, SMILES O=O
- OctadecatetraenoilACP (MNXM147530; biggM:octe_6_9_12_15_ACP)
- an oxidized ferredoxin [iron-sulfur] cluster (MNXM178; metacycM:Oxidized-ferredoxins), Fe2S2*8, charge 2, SMILES [*][*][Fe+3]1([*][*])[S-2][Fe+3]([*][*])([*][*])[S-2]1
- H2O (WATER; mnx:WATER), H2O, charge 0, SMILES [H]O[H]

The same reaction in each source database:
- BiGG DES_6 (Stearoyl-CoA desaturase (delta-6 desaturase)): 2 H2O H2O + OctadecatetraenoilACP + 2 Oxidized ferredoxin = 2 H+ + O2 O2 + 2 Reduced ferredoxin + A-lineloyl-ACP (n-C18 3ACP)
